ZRANB2: innate immunity interactions
Curated in InnateDB. Organism: Homo sapiens.

Phosphorylation of ZRANB2 by SRPK2 (phosphorylation reaction; SRPK2 as enzyme, ZRANB2 as enzyme target). protein kinase assay, PMID 23602568
Phosphorylation of ZRANB2 by SRPK1 (phosphorylation reaction; SRPK1 as enzyme, ZRANB2 as enzyme target). protein kinase assay, PMID 23602568
ZRANB2 interacts with ACTL6A (physical association). anti tag coimmunoprecipitation, epithelial cell, embryonic kidney cell line, PMID 26186194
ZRANB2 interacts with KPNA5 (physical association). anti tag coimmunoprecipitation, epithelial cell, embryonic kidney cell line, PMID 26186194
ZRANB2 interacts with LUC7L (physical association). anti tag coimmunoprecipitation, epithelial cell, embryonic kidney cell line, PMID 26186194
ZRANB2 interacts with LUC7L2 (physical association). anti tag coimmunoprecipitation, epithelial cell, embryonic kidney cell line, PMID 26186194
ZRANB2 interacts with LUC7L3 (physical association). anti tag coimmunoprecipitation, epithelial cell, embryonic kidney cell line, PMID 26186194
ZRANB2 interacts with NFKBIL1 (physical association). anti tag coimmunoprecipitation, epithelial cell, embryonic kidney cell line, PMID 26186194
ZRANB2 interacts with PIP4K2A (physical association). anti tag coimmunoprecipitation, epithelial cell, embryonic kidney cell line, PMID 26186194
ZRANB2 interacts with PIP4K2B (physical association). anti tag coimmunoprecipitation, epithelial cell, embryonic kidney cell line, PMID 26186194
ZRANB2 interacts with PIP4K2C (physical association). anti tag coimmunoprecipitation, epithelial cell, embryonic kidney cell line, PMID 26186194
ZRANB2 interacts with PLD1 (physical association). anti tag coimmunoprecipitation, epithelial cell, embryonic kidney cell line, PMID 26186194
ZRANB2 interacts with PRPF4B (physical association). anti tag coimmunoprecipitation, epithelial cell, embryonic kidney cell line, PMID 26186194
ZRANB2 interacts with RPL26L1 (physical association). anti tag coimmunoprecipitation, epithelial cell, embryonic kidney cell line, PMID 26186194
ZRANB2 interacts with RSBN1 (physical association). anti tag coimmunoprecipitation, epithelial cell, embryonic kidney cell line, PMID 26186194
ZRANB2 interacts with RSBN1L (physical association). anti tag coimmunoprecipitation, epithelial cell, embryonic kidney cell line, PMID 26186194
ZRANB2 interacts with SREK1 (physical association). affinity chromatography technology, PMID 14559993; anti tag coimmunoprecipitation, epithelial cell, embryonic kidney cell line, PMID 26186194
ZRANB2 interacts with SRSF11 (physical association). anti tag coimmunoprecipitation, epithelial cell, embryonic kidney cell line, PMID 26186194
ZRANB2 interacts with TOP1 (physical association). anti tag coimmunoprecipitation, epithelial cell, embryonic kidney cell line, PMID 26186194
ZRANB2 interacts with VANGL1 (physical association). anti tag coimmunoprecipitation, epithelial cell, embryonic kidney cell line, PMID 26186194